Pathway figure: Metastasis prediction: optimum centered Bayesian network found
Paper: Robust pathway sampling in phenotype prediction. Application to triple negative breast cancer. Ana Cernea, et al. BMC Bioinformatics. 2020;21(Suppl 2):89. PMC7068866, F6
Candidate Homo sapiens genes, from OCR of the figure and alias matching: RAB7A, ZNF75D, EED, RBMS3, PRICKLE1, ZDHHC1, FRAS1, CXCL9, VSX1, BFSP2-AS1, BTN3A1, SH3PXD2B, PML, KCTD18, RIOK3, ZDHHC2, HIP1, FAS, DNAAF3, ZNF550, TKT, JMJD6, ITPRIPL2, PRDM11, DIAPH2-AS1, SMAD9, SPP1, NAV1, MASP1, OFCC1, ERAP1, ZNF428, YY1, DRC2, HECW1, ZNF597, KLF14, CDCA4, LINC00642, KCNS2, LHX2, SHANK1, COLEC10, P4HA2
